Pathway figure: Schematic view of principal anti-tumor effects of resveratrol on different cancer-related mechanisms
Paper: Modulation of the PI3K/Akt signaling pathway by resveratrol in cancer: molecular mechanisms and therapeutic opportunity. Neda Hedayati, et al. Discov Oncol. 2025 Dec;16(NA). PMC12052642, F1
Candidate Homo sapiens genes, from OCR of the figure and alias matching: CTNNB1, CCND1, BAX, XIAP, STAT3

Caption: A schematic view of principal anti-tumor effects of resveratrol on different cancer-related mechanisms. Resveratrol exerts anti-tumor effects by (1) inhibiting cancer cell invasion, metastasis, and stemness. (2) Suppressing cell proliferation and EMT. (3) Promoting oxidative stress and apoptosis (4) targeting key pathways like PI3K/AKT, Wnt/β-catenin, Hedgehog, and Hippo-YAP
